Relations of Homo sapiens PTK6 in PhosphoSitePlus, through Pathway Commons

PTK6 changes the state of AKT1 [PMID 15539407, 15994200, 18283331, 20606012, 22322096, 38321204]; ARAP1 [PMID 20554524, 20562096, 21275903, 21983960, 22424773, 24275569 and 2 more]; BCAR1 [PMID 15817476, 15870699, 20133777, 20736484, 20802517, 22084245 and 5 more]; PXN [PMID 7493940, 12482769, 15316024, 15572663, 15592455, 15657067 and 92 more]; STAP2 [PMID 12540842, 19393627, 22617229, 27251275, 35725273].
PTK6 controls phosphorylation of AKT1 [PMID 15994200, 18283331, 20606012, 22322096, 38321204]; ARAP1 [PMID 20554524, 20562096, 21983960, 22424773, 24275569, 24667141 and 1 more]; ARHGAP5 [PMID 10713673, 18180459, 18829532, 19534553, 20007894, 20090780 and 6 more]; BCAR1 [PMID 15817476, 15870699, 20133777, 20736484, 20802517, 22084245 and 4 more]; CTNNB1 [PMID 15371335, 17052462, 17087658, 17318191, 20026641, 21237163 and 11 more]; ETV4 [PMID 19658100, 19702290, 36670069]; PXN [PMID 7493940, 12482769, 15316024, 15572663, 15592455, 15657067 and 92 more]; STAP2 [PMID 12540842, 19393627, 22617229, 27251275, 35725273]; STAT5B [PMID 11046040, 11751923, 11875080, 12411494, 12456798, 12879454 and 58 more].
PTK6 has its phosphorylation controlled by SRMS [PMID 12121988, 14676834, 15539407, 15951569, 17016520, 17389395 and 13 more].